Relations of Homo sapiens HNRNPDL in Comparative Toxicogenomics Database, through Pathway Commons
Gene-to-gene relations here were derived automatically, often by joining two papers through a shared chemical. They need not mean that one gene acts on the other.

HNRNPDL has its expression controlled by FGF2 [PMID 37664457].
HNRNPDL has its state changed by AQP7 [PMID 11972053, 32406909]; AQP9 [PMID 11972053, 19341753, 32406909]; AS3MT [PMID 28537708, 32406909]; CTSL [PMID 23968587, 32406909]; GSTO1 [PMID 16930657, 32406909]; OGA; PNP [PMID 12928150, 19248796, 32406909]; SLCO1B1 [PMID 16479312, 32406909].
HNRNPDL is affected by (-)-demecolcine [PMID 23649840]; 2,2',4,4'-Tetrabromodiphenyl ether [PMID 31675489]; 2,3,7,8-tetrachlorodibenzodioxine [PMID 21570461, 22574217, 24680724]; 2,4,6-tribromophenol [PMID 31675489]; 2,4-dibromophenyl 2,4,6-tribromophenyl ether [PMID 31675489]; 3',5'-cyclic UMP; 3,3',5,5'-tetrabromobisphenol A [PMID 31675489]; Bisphenol B [PMID 34186270]; CGP 52608 [PMID 28238834]; FR900359 [PMID 37730182]; Lactic Acid [PMID 30851411]; N-methyl-4-phenylpyridinium [PMID 24810058]; Rosiglitazone [PMID 20847119]; Vincristine [PMID 23649840]; acetylsalicylic acid [PMID 15456535]; acrolein [PMID 32699268]; aflatoxin B1 [PMID 21641981, 27153756]; all-trans-retinoic acid [PMID 15894607]; alpha-pinene [PMID 32699268]; aristolochic acid A [PMID 33212167]; arsenite(3-) [PMID 32406909]; atrazine [PMID 22378314]; benzo[a]pyrene [PMID 20064835, 20106945, 21632981, 26238291]; benzo[a]pyrene diol epoxide I [PMID 19150397, 26238291]; bisphenol A [PMID 25047013, 29275510, 31675489, 33221593].
HNRNPDL is affected by bisphenol F [PMID 34186270]; cadmium dichloride [PMID 24527689]; caffeine [PMID 31195006, 35688186]; cisplatin [PMID 27392435]; cobalt dichloride [PMID 19320972]; cyclosporin A [PMID 20106945]; decabromodiphenyl ether [PMID 31675489]; diallyl trisulfide [PMID 16344271]; doxorubicin [PMID 29803840]; enzyme inhibitor [PMID 23301498]; ethyl methanesulfonate [PMID 23649840]; formaldehyde [PMID 20655997, 23649840]; hydrogen peroxide [PMID 21179406]; irinotecan [PMID 18927307]; ivermectin [PMID 32959892]; methyl methanesulfonate [PMID 23649840]; methylmercury chloride [PMID 23458150, 28001369]; ouabain [PMID 16412265]; oxidonitrogen(1+) [PMID 12393473]; ozone [PMID 32699268]; perfluorooctane-1-sulfonic acid [PMID 27153767]; pioglitazone [PMID 20847119]; polychlorobiphenyl [PMID 21334430]; quercetin [PMID 15309432]; ribonucleotide.
HNRNPDL is affected by tert-butyl hydroperoxide [PMID 15336504, 20847119]; troglitazone [PMID 20847119]; tunicamycin [PMID 22378314]; valproic acid [PMID 23179753, 27188386]; volatile organic compound [PMID 32699268].
HNRNPDL is in a complex with G3BP1; RORA.